5-phospho-alpha-D-ribose 1-diphosphate biosynthesis in Cereibacter sphaeroides (strain KD131 / KCTC 12085) (Rhodobacter sphaeroides)

Class: Metabolic intermediate biosynthesis

Sub-pathway: 5-phospho-alpha-D-ribose 1-diphosphate from D-ribose 5-phosphate (route I)
Step 1 of 1: Ribose-phosphate pyrophosphokinase, gene prs (RSKD131_0623), UniProt B9KPJ0, EC 2.7.6.1
  D-ribose 5-phosphate + ATP = 5-phospho-alpha-D-ribose 1-diphosphate + AMP + H(+) [RHEA:15609]
  Cofactors: Mg(2+)
  Location: Cytoplasm
  Evidence for the pathway: by sequence model
